Reaction: alpha-maltohexaose (MNXM1093344) = 6 Amylose (MNXM727744) + H2O (WATER)
Mass and charge balanced.
Compounds:
- alpha-maltohexaose (MNXM1093344; chebi:61953), C36H62O31, charge 0, SMILES OC[C@H]1O[C@H](O[C@H]2[C@H](O)[C@@H](O)[C@@H](O[C@H]3[C@H](O)[C@@H](O)[C@@H](O[C@H]4[C@H](O)[C@@H](O)[C@@H](O[C@H]5[C@H](O)[C@@H](O)[C@@H](O[C@H]6[C@H](O)[C@@H](O)[C@@H](O)O[C@@H]6CO)O[C@@H]5CO)O[C@@H]4CO)O[C@@H]3CO)O[C@@H]2CO)[C@H](O)[C@@H](O)[C@@H]1O
- Amylose (MNXM727744; seedM:cpd11735), C6H10O5*2, charge 0, SMILES [*]O[C@H]1O[C@H](CO)[C@@H]([*])[C@H](O)[C@H]1O
- H2O (WATER; mnx:WATER), H2O, charge 0, SMILES [H]O[H]

The same reaction in each source database:
- ModelSEED: H2O + 6 Amylose = Maltohexaose

Names: RXN0-5181; reac_1156

Source identifiers: ModelSEED rxn30984
MetaNetX MNXR179552
